Comp1FlowDecay_0 (Physiome JSim model)

MODEL NUMBER: 0242 MODEL NAME: Comp1FlowDecay SHORT DESCRIPTION: Models single compartment with inflowing and outflowing concentration of a single substance which undergoes decay. Does not use physiological units. End of code. Diagram
+-----------------------------+ F*Cin ---> G (decay) C ---> F*Cout (flow) | V(volume) | Cout = C | instantaneously well mixed | +-----------------------------+
DETAILED DESCRIPTION: A Flow carries an inflow concentration, Cin, into a one compartment model with a given Volume. Cin is constantly and instantaneously well mixed becoming C, the concentration in the compartment. C empties out of the compartment and is designated Cout. G is a clearance rate. For a constant concentration of inflowing material the analytic solution is given.
SHORTCOMINGS/GENERAL COMMENTS: - None.
KEY WORDS:
Course, compartment, compartmental, tutorial, flow, decay, clearance, Comp1FlowDecay
REFERENCES: None.
REVISION HISTORY: 08/09/11 M. Herrmannsfeldt: Added analytic solution to SteadyState plotpage. Other minor changes.
JSim SOFTWARE COPYRIGHT AND REQUEST FOR ACKNOWLEDGMENT OF USE:
JSim software was developed with support from NIH grants HL088516, and HL073598. Please cite these grants in any publication for which this software is used and send one reprint of published abstracts or articles to the address given below. Academic use is unrestricted. Software may be copied so long as this copyright notice is included.
Contact Information:
The National Simulation Resource, Director J. B. Bassingthwaighte, Department of Bioengineering, University of Washington, Seattle, WA 98195-5061


Rules and equations
- d(TCout)/dt = Cout * time
- d(Area_in)/dt = Cin
- d(Area_out)/dt = Cout
- Tbar_in = {TCin / Area_in if Area_in > 0; otherwise 0}
- Tbar_out = {TCout / Area_out if Area_out > 0; otherwise 0}
- Tbar_sys = Tbar_out - Tbar_in
- d(C)/dt = F / V * (Cin - C) - G / V * C
- Cout = C
- Canalytic = (F * Cin - (F * (Cin - C0) - G * C0) * exp((F + G) * time / V * (-1))) / (F + G)
- Q = V * C * 1000
- d(Qint)/dt = (F * (Cin - Cout) - G * C) * 1000
- d(TCin)/dt = Cin * time

Parameters
Area_in = 0 mM*sec; Qint nmol; V = 0.05 ml; Cin mM; G = 0.01 ml/sec; F = 0.01 ml/sec; TCout = 0 mM*sec^2; C mM; Area_out = 0 mM*sec; C0 = 0 mM; TCin = 0 mM*sec^2

Initial assignments
- C = C0
- Qint = V * C0 * 1000